Starch degradation in Stutzerimonas stutzeri (Pseudomonas stutzeri)

Class: Glycan degradation

Member: Glucan 1,4-alpha-maltotetraohydrolase, gene amyP, UniProt P13507, EC 3.2.1.60
  Hydrolysis of (1->4)-alpha-D-glucosidic linkages in amylaceous polysaccharides, to remove successive maltotetraose residues from the non-reducing chain ends. PMID:10556241, PMID:2646279, PMID:9281429
  Cofactors: Ca(2+)
  Location: Secreted
  Evidence for the pathway: curator inference (PMID:10556241, PMID:9281429)
